Dimethylallyl diphosphate biosynthesis in Colwellia psychrerythraea (strain 34H / ATCC BAA-681) (Vibrio psychroerythus)

Class: Isoprenoid biosynthesis

Sub-pathway: dimethylallyl diphosphate from (2E)-4-hydroxy-3-methylbutenyl diphosphate
Step 1 of 1: 4-hydroxy-3-methylbut-2-enyl diphosphate reductase, gene ispH (CPS_1211), UniProt Q486R1, EC 1.17.7.4
  isopentenyl diphosphate + 2 oxidized [2Fe-2S]-[ferredoxin] + H2O = (2E)-4-hydroxy-3-methylbut-2-enyl diphosphate + 2 reduced [2Fe-2S]-[ferredoxin] + 2 H(+) [RHEA:24488]
  dimethylallyl diphosphate + 2 oxidized [2Fe-2S]-[ferredoxin] + H2O = (2E)-4-hydroxy-3-methylbut-2-enyl diphosphate + 2 reduced [2Fe-2S]-[ferredoxin] + 2 H(+) [RHEA:24825]
  Cofactors: [4Fe-4S] cluster
  Evidence for the pathway: by sequence model
